# GNA12-GPR55-RGS2 complex

Organism: Homo sapiens
Source: CORUM
Cell line: 293T cells
Purification: bioluminescence resonance energy transfer
Reference: PMID 33092790

G-protein coupled receptor 55 (GPR55) is one of GPCRs and activated by endogenous cannabinoids. A family of regulators of G-protein signaling (RGS) stimulates GTP hydrolysis of alpha subunit of G-protein (Galpha) and inhibits GPCR/Galpha-mediated signaling. RGS2 is member of R4 RGS family and mainly attenuates GPCR/G(alpha)q signaling. GPR55 interacted with RGS2 alone and also formed a ternary complex with RGS2 and either G(alpha)q or G(alpha)12. In the presence of GPR55 alone and together with G(alpha)q or G(alpha)12, RGS2 translocated from the cytoplasm to plasma membrane while RGS1 remained in the cytoplasm. GPR55 activation significantly induced ERK phosphorylation and intracellular calcium mobilization, which were markedly inhibited by RGS2 in HCT116 colon cancer cell line. Furthermore, GPR55-mediated cell proliferation and migration of HCT116 cells, was significantly attenuated by RGS2 (PMID: 33092790).

Subunits (3):
- GNA12 (G protein subunit alpha 12): Guanine nucleotide-binding protein subunit alpha-12
- GPR55 (G protein-coupled receptor 55): G-protein coupled receptor 55
- RGS2 (regulator of G protein signaling 2): Regulator of G-protein signaling 2

Functions: plasma membrane; G protein-coupled receptor signaling pathway; regulation of cell migration; cannabinoid signaling pathway; regulation of cell population proliferation; calcium ion homeostasis; regulation of ERK1 and ERK2 cascade
